Fatty Acid Metabolism in Streptomyces albus J1074
Subsystem of Salb-GEM, a genome-scale metabolic model of Streptomyces albus J1074. It holds 1 reaction and 9 genes.
The model file names no subsystems; reactions are grouped by the subsystem or pathway that their identifiers have in BiGG, VMH, KEGG or MetaCyc, so a group may be only a fragment of its pathway.

- ATP + CoA + tetradecenoate (n-C14:1) → AMP + Diphosphate + Tetradecenoyl-CoA (n-C14:1CoA) in the cytoplasm. fatty-acid-CoA ligase (tetradecenoate) (EC 6.2.1.3), encoded by XNR_0345 or XNR_0403 or XNR_0643 or XNR_0644 or XNR_2647 or XNR_2902 or XNR_3583 or XNR_4377 or XNR_4749. Included by getModelFromHomology

Genes: XNR_0345, XNR_0403, XNR_0643, XNR_0644, XNR_2647, XNR_2902, XNR_3583, XNR_4377, XNR_4749